enabled by FPR1 Scer
Organism: Saccharomyces cerevisiae S288C
Type: Gene Ontology causal activity model

Activities:
1. protein folding chaperone, enabled by FPR1 [direct assay: PMID 34534579]
   part of: regulation of protein folding [PMID 34534579]

Gene products: FPR1